Mitochondrial Injury leads to Increase, Cytochrome c release
Key event relationship 3049, AOP-Wiki
Upstream event: Mitochondrial Injury
Downstream event: Increase, Cytochrome c release

Part of:
- Calcium overload in dopaminergic neurons of the substantia nigra leading to parkinsonian motor deficits (AOP 464)